wdr27 (ZFIN:ZDB-GENE-051120-93)
GO-CAM causal activity model. Organism: Danio rerio.

Annotated activities:
- wdr27 has no recorded molecular function [GO_REF:0000015]
- wdr27 has no recorded biological process [GO_REF:0000015]
Other statements:
- wdr27 (located in cytoplasm) [PMID 25139857]
- wdr27 (located in nucleus) [PMID 25139857]